MNXR126162: linoleate, hydrogen-donor:oxygen oxidoreductase (D12-unsaturating)

Reaction: AH2 (MNXM1102421) + (9Z,12Z)-octadecadienoate (MNXM1108069) + O2 (MNXM735438) = crepenynate (MNXM3242) + A (MNXM35) + H2O (WATER)
Not balanced or not checked.
Compounds:
- AH2 (MNXM1102421; seedM:cpd11610)
- (9Z,12Z)-octadecadienoate (MNXM1108069; chebi:30245), C18H31O2, charge -1, SMILES CCCCC/C=C\C/C=C\CCCCCCCC(=O)[O-]
- O2 (MNXM735438; chebi:15379), O2, charge 0, SMILES O=O
- crepenynate (MNXM3242; chebi:14030), C18H29O2, charge -1, SMILES CCCCCC#CC/C=C\CCCCCCCC(=O)[O-]
- A (MNXM35; chebi:13193), H4*, charge 0, SMILES [H][*]([H])([H])[H]
- H2O (WATER; mnx:WATER), H2O, charge 0, SMILES [H]O[H]
EC numbers: 1.14.99.33 (Transferred entry: 1.14.19.39)

The same reaction in each source database:
- ModelSEED rxn06955 (linoleate, hydrogen-donor:oxygen oxidoreductase (D12-unsaturating); R05740): O2 + Linoleate + AH2 = H2O + Crepenynate + A
